# prinaberel
Type: synthetic organic

Targets:
1. Estrogen receptor-α [ESR1] (agonist; pIC50 5.9; human; PMID 18097065)
2. Estrogen receptor-α [Esr1] (agonist; pIC50 6.2; rat; PMID 18097065)
3. Estrogen receptor-α [Esr1] (agonist; pIC50 6.1; mouse; PMID 18097065)
4. Estrogen receptor-β [ESR2] (agonist, selective; pIC50 8.3; human; PMID 15456246, 18097065)
5. Estrogen receptor-β [Esr2] (agonist, selective; pIC50 8.5; rat; PMID 18097065)
6. Estrogen receptor-β [Esr2] (agonist, selective; pIC50 8.4; mouse; PMID 18097065)